(See previous page)
Role of the double-strand break repair pathway in the maintenance of genomic stability. Tangui Le Guen, et al. Mol Cell Oncol. 2015 Jan-Mar;2(1):e968020. PMC4905226, F2

(See previous page). Mechanisms of non-homologous end joining. (A). Canonical NHEJ (C-NHEJ). C-NHEJ is initiated by binding of the Ku80-Ku70 heterodimer to the DSB, which recruits the DNA-PK catalytic subunit, DNA-PKcs. Several proteins, including Artemis, the polynucleotide kinase (PNK) and members of the polymerase X family, process the DNA ends to make them competent for the subsequent ligation steps. Finally, ligase IV, in association with Xrcc4 and Cernunos/Xlf, seals the double-strand ends. (B) Alternative end-joining (A-EJ). In the absence of Ku70/Ku80, the DNA ends are resected in a reaction favored by the nuclease activity of Mre11 and CtIP. Note that Parp1 is involved in A-EJ initiation. The resulting ssDNA reveals complementary microhomologies (2–4 nt or more) that can be annealed; gap filling completes the end joining. Finally, Xrcc1 and ligase III complete the A-EJ process. Notably, A-EJ is always associated with deletions at the junctions and frequently, but not systematically, involves microhomologies that are distant from the DSB. (C) The 2-step DSB repair pathway choice model. After signaling of the DSB by ATM and MRN, (I) binding of Ku80/Ku70 protects the DSB ends from resection, routing DSB repair toward the conservative C-NHEJ pathway. (II) The nuclease activity of Mre11 and CtIP favor ssDNA resection, which can then initiate the HR or A-EJ pathway. A short ssDNA resection is sufficient for A-EJ but not for HR. A-EJ is an exclusively non-conservative mutagenic process.

Text mining of the figure suggests these Homo sapiens genes: PARP1, MRE11, XRCC4, XRCC1, ATM
